Reaction: H2O + Tamra-SITSAVLQSGFRKMAK-Dabcyl <-> SGFRKMAK-Dabcyl + Tamra-SITSAVLQ (SABIO-RK)

SARS coronavirus: SARS coronavirus main proteinase (EC 3.4.22.69), 1a (P0C6U8), rep (P0C6X7), rep (P0C6X7), 1a (P0C6U8). Source: Steady-state and pre-steady-state kinetic evaluation of severe acute respiratory syndrome coronavirus (SARS-CoV) 3CLpro cysteine protease: development of an ion-pair model for catalysis (PMID 18237196).
  Tamra-SITSAVLQSGFRKMAK-Dabcyl + H2O => SGFRKMAK-Dabcyl + Tamra-SITSAVLQ
  Tamra-SITSAVLQSGFRKMAK-Dabcyl + H2O => SGFRKMAK-Dabcyl + Tamra-SITSAVLQ; inhibited by 4-(2-[(4-Methoxy-1H-indole-2-carbonyl)-amino]-4-methyl-pentanoylamino)-5-(2-oxo-pyrrolidin-3-yl)-pent-2-enoic acid ethyl ester; rate law Irreversible Inhibition; recombinant; pH 7, 22 °C; concentration(4-(2-[(4-Methoxy-1H-indole-2-carbonyl)-amino]-4-methyl-pentanoylamino)-5-(2-oxo-pyrrolidin-3-yl)-pent-2-enoic acid ethyl ester) 0 to 4e-05 M, concentration(unknown compound) 2.5e-08 M, kinact 0.012 s^-1, concentration(Tamra-SITSAVLQSGFRKMAK-Dabcyl) 4e-06 M, Ki(4-(2-[(4-Methoxy-1H-indole-2-carbonyl)-amino]-4-methyl-pentanoylamino)-5-(2-oxo-pyrrolidin-3-yl)-pent-2-enoic acid ethyl ester) 7.8e-06 M
SARS coronavirus: SARS coronavirus main proteinase (EC 3.4.22.69), rep (P0C6X7), 1a (P0C6U8), rep (P0C6X7), 1a (P0C6U8). Source: Steady-state and pre-steady-state kinetic evaluation of severe acute respiratory syndrome coronavirus (SARS-CoV) 3CLpro cysteine protease: development of an ion-pair model for catalysis (PMID 18237196).
  H2O + Tamra-SITSAVLQSGFRKMAK-Dabcyl => Tamra-SITSAVLQ + SGFRKMAK-Dabcyl
  values for wildtype 3CLpro (aa 3241-3546), pH 7.0, 22.0 °C: kcat/Km(Tamra-SITSAVLQSGFRKMAK-Dabcyl) 1.4e+04 M^-1 s^-1, kcat/Km(Tamra-SITSAVLQSGFRKMAK-Dabcyl) 2.4e+04 M^-1 s^-1